FBXO31: pathway-derived functional interactions
Reactome functional interaction network. Organism: Homo sapiens.

FBXO31 acts on [catalysis, same complex, shared input] UBE2A.
FBXO31 acts on and is acted on by [catalysis, same complex, shared input] CCDC22, COMMD1, CUL1, DCUN1D3, RBX1, RPS27A, SKP1, UBA52, UBB, UBC.
FBXO31 acts on and is acted on by [catalysis, shared input] BTRC, CCNF, DTX3L, FBXL12, FBXL13, FBXL14, FBXL15, FBXL16, FBXL18, FBXL19, FBXL20, FBXL21P, FBXL22, FBXL3, FBXL4, FBXL5, FBXL7, FBXL8, FBXO10, FBXO11, FBXO15, FBXO17, FBXO2, FBXO21, FBXO22, FBXO27, FBXO30, FBXO32, FBXO4, FBXO40, FBXO41, FBXO44, FBXO6, FBXO7, FBXO9, FBXW10, FBXW11, FBXW12, FBXW2, FBXW4, FBXW5, FBXW7, FBXW8, FBXW9, HECTD2, HERC5, HERC6, HUWE1, LMO7, LONRF1, MIB2, MYLIP, NEDD4L, RBBP6, RBCK1, RLIM, RNF114, RNF115, RNF144B, RNF19A, RNF19B, RNF213, RNF217, SIAH1, SIAH2, SKP2, SMURF2, SPSB1, TRIM21, TRIM36, TRIM69, TRIP12, UBR2, UNKL, WSB1, ZNRF1, ZNRF2.
FBXO31 is acted on by [catalysis, inhibition, same complex, shared input] DCUN1D1, NEDD8, UBE2M.
FBXO31 is acted on by [catalysis] COPS2, COPS3, COPS4, COPS5, COPS6, COPS7A, COPS7B, COPS8, GPS1.
FBXO31 is acted on by [expression control] HSF1, TAF1, YY1.
FBXO31 is functionally linked, without direction, to [same complex, shared input] CAND1.